Organism: Homo sapiens
Source: CellChatDB v2

Ligand -> receptor pairs (+ joins subunits):
1. HGF -> MET (secreted signaling; PMID 28475121)

Ligand-side genes: HGF (Hepatocyte growth factor)
Receptor genes: MET (Hepatocyte growth factor receptor)

Signalling family: HGF signalling